Relations of Homo sapiens CLIP1 in PhosphoSitePlus, through Pathway Commons

CLIP1 has its phosphorylation controlled by CSNK2A1 [PMID 19413330, 19651622, 20068231, 20071362, 20664522, 21712546 and 7 more]; LRRK1 [PMID 23661607, 25413345]; PKN1 [PMID 21749319, 23186163, 23749302, 24451569, 24670416, 24719451 and 1 more]; PKN3 [PMID 21749319, 23186163, 23749302, 24451569, 24670416, 24719451 and 1 more]; PLK1 [PMID 16964243, 18077418, 18187866, 18669648, 19413330, 19651622 and 27 more].